DTTP biosynthesis in Salmonella paratyphi A (strain ATCC 9150 / SARB42)

Class: Pyrimidine metabolism

Member: Thymidylate synthase, gene thyA (SPA2866), UniProt Q5PEN6, EC 2.1.1.45
  dUMP + (6R)-5,10-methylene-5,6,7,8-tetrahydrofolate = 7,8-dihydrofolate + dTMP [RHEA:12104]
  Location: Cytoplasm
  Evidence for the pathway: by sequence model
